L-lysine degradation via saccharopine pathway in Bartonella quintana (strain Toulouse) (Rochalimaea quintana)

Class: Amino-acid degradation

Sub-pathway: glutaryl-CoA from L-lysine
Step 6 of 6: Dihydrolipoyllysine-residue succinyltransferase component of 2-oxoglutarate dehydrogenase complex, gene sucB (BQ13410), UniProt Q6FYD4, EC 2.3.1.61
  N(6)-[(R)-dihydrolipoyl]-L-lysyl-[protein] + succinyl-CoA = N(6)-[(R)-S(8)-succinyldihydrolipoyl]-L-lysyl-[protein] + CoA [RHEA:15213]
  Cofactors: (R)-lipoate
